Pathway: NAD(+) biosynthesis
Organism: Mesorhizobium japonicum (strain LMG 29417 / CECT 9101 / MAFF 303099) (Mesorhizobium loti (strain MAFF 303099))

Class: Cofactor biosynthesis

Sub-pathway: iminoaspartate from L-aspartate (oxidase route)
Step 1 of 1: L-aspartate oxidase, gene nadB (mll5834), UniProt Q98AV8, EC 1.4.3.16
  L-aspartate + O2 => iminosuccinate + H2O2 [RHEA:25876]
  Cofactors: FAD
  Location: Cytoplasm
  Evidence for the pathway: by similarity

Sub-pathway: nicotinate D-ribonucleotide from nicotinate
Step 1 of 1: Nicotinate phosphoribosyltransferase, gene pncB (mll4892), UniProt Q98D24, EC 6.3.4.21
  5-phospho-alpha-D-ribose 1-diphosphate + nicotinate + ATP + H2O = nicotinate beta-D-ribonucleotide + ADP + phosphate + diphosphate [RHEA:36163]
  Function: Catalyzes the synthesis of beta-nicotinate D-ribonucleotide from nicotinate and 5-phospho-D-ribose 1-phosphate at the expense of ATP.
  Evidence for the pathway: by sequence model

Sub-pathway: deamido-NAD(+) from nicotinate D-ribonucleotide
Step 1 of 1: Probable nicotinate-nucleotide adenylyltransferase, gene nadD (mll4008), UniProt Q98EZ6, EC 2.7.7.18
  nicotinate beta-D-ribonucleotide + ATP + H(+) = deamido-NAD(+) + diphosphate [RHEA:22860]
  Evidence for the pathway: by sequence model

Sub-pathway: NAD(+) from deamido-NAD(+) (ammonia route)
Step 1 of 1: NH(3)-dependent NAD(+) synthetase, gene nadE (mll6744), UniProt Q988H0, EC 6.3.1.5
  deamido-NAD(+) + NH4(+) + ATP = AMP + diphosphate + NAD(+) + H(+) [RHEA:21188]
  Function: Catalyzes the ATP-dependent amidation of deamido-NAD to form NAD. Uses ammonia as a nitrogen source.
  Evidence for the pathway: by sequence model

Sub-pathway: quinolinate from iminoaspartate
Step 1 of 1: Quinolinate synthase 1, gene nadA1 (mll5835), UniProt Q98AV7, EC 2.5.1.72
  iminosuccinate + dihydroxyacetone phosphate => quinolinate + phosphate + 2 H2O + H(+) [RHEA:25888]
  Cofactors: [4Fe-4S] cluster
  Location: Cytoplasm
  Function: Catalyzes the condensation of iminoaspartate with dihydroxyacetone phosphate to form quinolinate.
  Evidence for the pathway: by sequence model
Step 1 of 1: Quinolinate synthase 2, gene nadA2 (mll9104), UniProt Q982F2, EC 2.5.1.72
  iminosuccinate + dihydroxyacetone phosphate => quinolinate + phosphate + 2 H2O + H(+) [RHEA:25888]
  Cofactors: [4Fe-4S] cluster
  Location: Cytoplasm
  Function: Catalyzes the condensation of iminoaspartate with dihydroxyacetone phosphate to form quinolinate.
  Evidence for the pathway: by sequence model
